N-acetyl-L-glutamine = N-acetyl-D-glutamine
Rhea reaction RHEA:67988

Left side:
- N-acetyl-L-glutamine [N-acetyl-L-glutaminate]: CHEBI:143879; formula C7H11N2O4, charge -1; SMILES CC(=O)N[C@@H](CCC(N)=O)C(=O)[O-]
Right side:
- N-acetyl-D-glutamine [N-acetyl-D-glutaminate]: CHEBI:143880; formula C7H11N2O4, charge -1; SMILES CC(=O)N[C@H](CCC(N)=O)C(=O)[O-]
Reaction SMILES (left to right): CC(=O)N[C@@H](CCC(N)=O)C(=O)[O-]>>CC(=O)N[C@H](CCC(N)=O)C(=O)[O-]
Status: approved, chemically balanced.

Enzymes curated in Swiss-Prot (1 proteins, 1 organisms):
- Deinococcus radiodurans (strain ATCC 13939 / DSM 20539 / JCM 16871 / CCUG 27074 / LMG 4051 / NBRC 15346 / NCIMB 9279 / VKM B-1422 / R1): DR_0044, N-succinylamino acid racemase (Q9RYA6; experimental; PMID:15313614)

Literature: PMID:15313614
